A lipid-related gene of Caenorhabditis elegans (LIPID MAPS Proteome Database).

GO function: hydrolase activity (IEA)
GO process: lipid metabolic process (IEA)
Domains: Alpha/Beta hydrolase fold; Fungal lipase-like domain

Name of this entry: F25A2.1, Protein F25A2.1 (Caenorhabditis elegans).